A KEGG ortholog group

## Pathways
  Pathogenic Escherichia coli infection (map05130)

## Networks
  Pathogenic Escherichia coli (nt06180)
  Escherichia EspG to ARNO-ARF-ACTB/G signaling pathway (N01084)
  Escherichia EspG to ARNO-ARF-ACTB/G signaling pathway (N01085)
  Escherichia EspG to Microtubule-RHOA signaling pathway (N01286)
  Escherichia EspG to RAB1 signaling pathway (N01292)

Name of this ortholog: T3SS secreted effector EspG-like protein
KEGG ortholog K12809
Symbol: espG2

## References
  Dean P and Kenny B. The effector repertoire of enteropathogenic E. coli: ganging up on the host cell. Curr Opin Microbiol 12:101-9 (2009) doi:10.1016/j.mib.2008.11.006
